SH2 domain-containing protein 2A
KEGG ortholog K08273
Symbol: SH2D2A, VRAP

Pathways
* VEGF signaling pathway (map04370)

Genes in model organisms
* Homo sapiens (human): SH2D2A
* Mus musculus (house mouse): Sh2d2a
* Rattus norvegicus (rat): Sh2d2a
* Danio rerio (zebrafish): si:ch73-109i22.2

Cross-references
* GO: 0005070

References
* Spurkland A et al. Molecular cloning of a T cell-specific adapter protein (TSAd) containing an Src homology (SH) 2 domain and putative SH3 and phosphotyrosine binding sites. J Biol Chem 273:4539-46 (1998) PMID:9468509
